Reaction: NADP+ + L-Gulonate <-> H+ + NADPH + 3-Dehydro-L-gulonate (SABIO-RK)

Homo sapiens: L-gulonate 3-dehydrogenase (EC 1.1.1.45), CRYL1 (Q9Y2S2). Source: Structural and functional characterization of rabbit and human L-gulonate 3-dehydrogenase (PMID 15809331).
  - L-Gulonate + NADP+ => NADPH + 3-Dehydro-L-gulonate + H+; tissue liver; rate law Michaelis-Menten; recombinant; pH 7, 25 °C; Vmax 3.5e-06 mol s^-1 g^-1, Km(NADP+) 0.00052 M, concentration(L-Gulonate) 0.04 M
Oryctolagus cuniculus: L-gulonate 3-dehydrogenase (EC 1.1.1.45), CRYL1 (P14755). Source: Structural and functional characterization of rabbit and human L-gulonate 3-dehydrogenase (PMID 15809331).
  - NADP+ + L-Gulonate => H+ + 3-Dehydro-L-gulonate + NADPH; tissue liver; rate law Michaelis-Menten; pH 7, 25 °C; concentration(L-Gulonate) 0.04 M, Vmax 3.833e-06 mol s^-1 g^-1, Km(NADP+) 0.00089 M
  - NADP+ + L-Gulonate => NADPH + H+ + 3-Dehydro-L-gulonate; tissue lens; rate law Michaelis-Menten; recombinant; pH 7, 25 °C; Km(NADP+) 0.00067 M, concentration(L-Gulonate) 0.04 M, Vmax 5.667e-06 mol s^-1 g^-1
  - L-Gulonate + NADP+ => NADPH + H+ + 3-Dehydro-L-gulonate; tissue lens
  - L-Gulonate + NADP+ => H+ + NADPH + 3-Dehydro-L-gulonate; tissue lens; rate law Sequential ordered; recombinant; pH 7, 25 °C; Vmax/Km(L-Gulonate) 0.01167 l g^-1 s^-1, Km(L-Gulonate) 0.008 M, concentration(NADP+) 0.004 M, Vmax 8.333e-05 mol s^-1 g^-1, Km(NADP+) 0.0003 M, Vmax/Km(NADP+) 0.2833 l g^-1 s^-1, concentration(L-Gulonate) 0.04 M
  - NADP+ + L-Gulonate => H+ + NADPH + 3-Dehydro-L-gulonate; tissue lens
  - NADP+ + L-Gulonate => H+ + 3-Dehydro-L-gulonate + NADPH; tissue lens; rate law Sequential ordered; recombinant; pH 7, 25 °C; Vmax 1.5e-05 mol s^-1 g^-1, Km(L-Gulonate) 0.008 M, Vmax/Km(L-Gulonate) 0.001667 l g^-1 s^-1, Vmax/Km(NADP+) 0.015 l g^-1 s^-1, concentration(NADP+) 0.004 M, concentration(L-Gulonate) 0.04 M, Km(NADP+) 0.001 M